Pathway: phospholipid metabolism
Organism: Prochlorococcus marinus (strain MIT 9312)

Class: Lipid metabolism

Member: Glycerol-3-phosphate acyltransferase, gene plsY (PMT9312_1425), UniProt Q319G0, EC 2.3.1.275
  an acyl phosphate + sn-glycerol 3-phosphate = a 1-acyl-sn-glycero-3-phosphate + phosphate [RHEA:34075]
  Location: Cell inner membrane; Multi-pass membrane protein
  Function: Catalyzes the transfer of an acyl group from acyl-phosphate (acyl-PO(4)) to glycerol-3-phosphate (G3P) to form lysophosphatidic acid (LPA). This enzyme utilizes acyl-phosphate as fatty acyl donor, but not acyl-CoA or acyl-ACP.
  Evidence for the pathway: by sequence model
